LY6H: pathway-derived functional interactions
Reactome functional interaction network. Organism: Homo sapiens.

- LY6H is acted on by [catalysis] GPLD1.